NCOR-HDAC3 complex

Organism: Homo sapiens

Subunits:
G protein pathway suppressor 2 (GPS2, UniProt Q13227). Suppresses G-protein- and mitogen-activated protein kinase-mediated signal transduction.
Histone deacetylase 3 (HDAC3, UniProt O15379), EC 3.5.1.98. Responsible for the deacetylation of lysine residues on the N-terminal part of the core histones (H2A, H2B, H3 and H4). Histone deacetylation gives a tag for epigenetic repression and plays an important role in transcriptional regulation, cell cycle progression and developmental events. Histone deacetylases act via the formation of large multiprotein complexes. Probably participates in the regulation of transcription through its binding to the zinc-finger transcription factor YY1; increases YY1 repression activity. Required to repress transcription of the POU1F1 transcription factor
Nuclear receptor corepressor 1 (NCOR1, UniProt O75376). Mediates transcriptional repression by certain nuclear receptors. Part of a complex which promotes histone deacetylation and the formation of repressive chromatin structures which may impede the access of basal transcription factors. Participates in the transcriptional repressor activity produced by BCL6.
F-box-like/WD repeat-containing protein TBL1X (TBL1X, UniProt O60907). F-box-like protein involved in the recruitment of the ubiquitin/19S proteasome complex to nuclear receptor-regulated transcription units. Plays an essential role in transcription activation mediated by nuclear receptors. Probably acts as integral component of corepressor complexes that mediates the recruitment of the 19S proteasome complex, leading to the subsequent proteasomal degradation of transcription repressor complexes, thereby allowing cofactor exchange.
F-box-like/WD repeat-containing protein TBL1XR1 (TBL1XR1, UniProt Q9BZK7). F-box-like protein involved in the recruitment of the ubiquitin/19S proteasome complex to nuclear receptor-regulated transcription units. Plays an essential role in transcription activation mediated by nuclear receptors. Probably acts as integral component of the N-Cor corepressor complex that mediates the recruitment of the 19S proteasome complex, leading to the subsequent proteasomal degradation of N-Cor complex, thereby allowing cofactor exchange, and transcription activation.